# Oleamide
Organism: Homo sapiens

Receptors in cell-cell communication lists:
HTR7 (5-hydroxytryptamine receptor 7): listed by MetaLinksDB; metabolite inhibition